# Tas2r138
Organism: Mus musculus

Ligands in cell-cell communication lists:
- Agt (Angiotensinogen): listed by NicheNet v1; predicted
- Apln (Apelin): listed by NicheNet v1; predicted
- Ccl19 (C-C motif chemokine 19): listed by NicheNet v1; predicted
- Ccl20 (C-C motif chemokine 20): listed by NicheNet v1; predicted
- Ccl21a (C-C motif chemokine 21a): listed by NicheNet v1; predicted
- Ccl25 (C-C motif chemokine 25): listed by NicheNet v1; predicted
- Ccl28 (C-C motif chemokine 28): listed by NicheNet v1; predicted
- Ccl5 (C-C motif chemokine 5): listed by NicheNet v1; predicted
- Cort (Cortistatin): listed by NicheNet v1; predicted
- Cxcl1 (Growth-regulated alpha protein): listed by NicheNet v1; predicted
- Cxcl10 (C-X-C motif chemokine 10): listed by NicheNet v1; predicted
- Cxcl11 (C-X-C motif chemokine 11): listed by NicheNet v1; predicted
- Cxcl12 (Stromal cell-derived factor 1): listed by NicheNet v1; predicted
- Cxcl13 (C-X-C motif chemokine 13): listed by NicheNet v1; predicted
- Cxcl16 (C-X-C motif chemokine 16): listed by NicheNet v1; predicted
- Cxcl2 (C-X-C motif chemokine 2): listed by NicheNet v1; predicted
- Cxcl5 (C-X-C motif chemokine 5): listed by NicheNet v1; predicted
- Cxcl9 (C-X-C motif chemokine 9): listed by NicheNet v1; predicted
- Gal (Galanin peptides): listed by NicheNet v1; predicted
- Gm13306: listed by NicheNet v1; predicted
- Hc: listed by NicheNet v1; predicted
- Insl5 (Insulin-like peptide INSL5): listed by NicheNet v1; predicted
- Npy (Pro-neuropeptide Y): listed by NicheNet v1; predicted
- Pdyn (Proenkephalin-B): listed by NicheNet v1; predicted
- Penk (Proenkephalin-A): listed by NicheNet v1; predicted
- Pf4 (Platelet factor 4): listed by NicheNet v1; predicted
- Pmch (Pro-MCH): listed by NicheNet v1; predicted
- Pnoc (Prepronociceptin): listed by NicheNet v1; predicted
- Pomc (Pro-opiomelanocortin): listed by NicheNet v1; predicted
- Ppbp: listed by NicheNet v1; predicted
- Ppy (Pancreatic polypeptide prohormone): listed by NicheNet v1; predicted
- Pyy (Peptide YY): listed by NicheNet v1; predicted
- Rln3 (Relaxin-3): listed by NicheNet v1; predicted
- Saa1 (Serum amyloid A-1 protein): listed by NicheNet v1; predicted
- Sst (Somatostatin): listed by NicheNet v1; predicted